Curated chemical-gene interactions, Comparative Toxicogenomics Database (part 63 of 110)
Organism: Homo sapiens

- [NOG protein co-treated with belinostat co-treated with the compound co-treated with 4-(5-benzo(1,3)dioxol-5-yl-4-pyridin-2-yl-1H-imidazol-2-yl)benzamide] results in decreased expression of NLGN3 mRNA (PMID 27188386)
- [NOG protein co-treated with Phenylmercuric Acetate co-treated with the compound co-treated with 4-(5-benzo(1,3)dioxol-5-yl-4-pyridin-2-yl-1H-imidazol-2-yl)benzamide] results in decreased expression of NLGN3 mRNA (PMID 27188386)
- [NOG protein co-treated with trichostatin A co-treated with the compound co-treated with 4-(5-benzo(1,3)dioxol-5-yl-4-pyridin-2-yl-1H-imidazol-2-yl)benzamide] results in decreased expression of NLGN3 mRNA (PMID 27188386)
- [NOG protein co-treated with entinostat co-treated with the compound co-treated with 4-(5-benzo(1,3)dioxol-5-yl-4-pyridin-2-yl-1H-imidazol-2-yl)benzamide] results in increased expression of NLN mRNA (PMID 27188386)
- [NOG protein co-treated with mercuric bromide co-treated with the compound co-treated with 4-(5-benzo(1,3)dioxol-5-yl-4-pyridin-2-yl-1H-imidazol-2-yl)benzamide] results in increased expression of NLN mRNA (PMID 27188386)
- [NOG protein co-treated with methylmercuric chloride co-treated with the compound co-treated with 4-(5-benzo(1,3)dioxol-5-yl-4-pyridin-2-yl-1H-imidazol-2-yl)benzamide] results in increased expression of NLN mRNA (PMID 27188386)
- [NOG protein co-treated with trichostatin A co-treated with the compound co-treated with 4-(5-benzo(1,3)dioxol-5-yl-4-pyridin-2-yl-1H-imidazol-2-yl)benzamide] results in increased expression of NLN mRNA (PMID 27188386)
- [NOG protein co-treated with Valproic Acid co-treated with the compound co-treated with 4-(5-benzo(1,3)dioxol-5-yl-4-pyridin-2-yl-1H-imidazol-2-yl)benzamide] results in increased expression of NLN mRNA (PMID 27188386)
- [NOG protein co-treated with p-Chloromercuribenzoic Acid co-treated with the compound co-treated with 4-(5-benzo(1,3)dioxol-5-yl-4-pyridin-2-yl-1H-imidazol-2-yl)benzamide] results in increased expression of NLRP7 mRNA (PMID 27188386)
- [NOG protein co-treated with mercuric bromide co-treated with the compound co-treated with 4-(5-benzo(1,3)dioxol-5-yl-4-pyridin-2-yl-1H-imidazol-2-yl)benzamide] results in decreased expression of NLRX1 mRNA (PMID 27188386)
- [NOG protein co-treated with Phenylmercuric Acetate co-treated with the compound co-treated with 4-(5-benzo(1,3)dioxol-5-yl-4-pyridin-2-yl-1H-imidazol-2-yl)benzamide] results in decreased expression of NLRX1 mRNA (PMID 27188386)
- [NOG protein co-treated with Phenylmercuric Acetate co-treated with the compound co-treated with 4-(5-benzo(1,3)dioxol-5-yl-4-pyridin-2-yl-1H-imidazol-2-yl)benzamide] results in increased expression of NME1 mRNA (PMID 27188386)
- [NOG protein co-treated with trichostatin A co-treated with the compound co-treated with 4-(5-benzo(1,3)dioxol-5-yl-4-pyridin-2-yl-1H-imidazol-2-yl)benzamide] results in increased expression of NME1 mRNA (PMID 27188386)
- [NOG protein co-treated with Valproic Acid co-treated with the compound co-treated with 4-(5-benzo(1,3)dioxol-5-yl-4-pyridin-2-yl-1H-imidazol-2-yl)benzamide] results in increased expression of NME1 mRNA (PMID 27188386)
- [NOG protein co-treated with Phenylmercuric Acetate co-treated with the compound co-treated with 4-(5-benzo(1,3)dioxol-5-yl-4-pyridin-2-yl-1H-imidazol-2-yl)benzamide] results in decreased expression of NME4 mRNA (PMID 27188386)
- [NOG protein co-treated with belinostat co-treated with the compound co-treated with 4-(5-benzo(1,3)dioxol-5-yl-4-pyridin-2-yl-1H-imidazol-2-yl)benzamide] results in increased expression of NME8 mRNA (PMID 27188386)
- [NOG protein co-treated with mercuric bromide co-treated with the compound co-treated with 4-(5-benzo(1,3)dioxol-5-yl-4-pyridin-2-yl-1H-imidazol-2-yl)benzamide] results in increased expression of NME8 mRNA (PMID 27188386)
- [NOG protein co-treated with Panobinostat co-treated with the compound co-treated with 4-(5-benzo(1,3)dioxol-5-yl-4-pyridin-2-yl-1H-imidazol-2-yl)benzamide] results in increased expression of NME8 mRNA (PMID 27188386)
- [NOG protein co-treated with Phenylmercuric Acetate co-treated with the compound co-treated with 4-(5-benzo(1,3)dioxol-5-yl-4-pyridin-2-yl-1H-imidazol-2-yl)benzamide] results in increased expression of NME8 mRNA (PMID 27188386)
- [NOG protein co-treated with trichostatin A co-treated with the compound co-treated with 4-(5-benzo(1,3)dioxol-5-yl-4-pyridin-2-yl-1H-imidazol-2-yl)benzamide] results in increased expression of NME8 mRNA (PMID 27188386)
- [NOG protein co-treated with Valproic Acid co-treated with the compound co-treated with 4-(5-benzo(1,3)dioxol-5-yl-4-pyridin-2-yl-1H-imidazol-2-yl)benzamide] results in increased expression of NME8 mRNA (PMID 27188386)
- [NOG protein co-treated with Vorinostat co-treated with the compound co-treated with 4-(5-benzo(1,3)dioxol-5-yl-4-pyridin-2-yl-1H-imidazol-2-yl)benzamide] results in increased expression of NME8 mRNA (PMID 27188386)
- [NOG protein co-treated with belinostat co-treated with the compound co-treated with 4-(5-benzo(1,3)dioxol-5-yl-4-pyridin-2-yl-1H-imidazol-2-yl)benzamide] results in increased expression of NMI mRNA (PMID 27188386)
- [NOG protein co-treated with entinostat co-treated with the compound co-treated with 4-(5-benzo(1,3)dioxol-5-yl-4-pyridin-2-yl-1H-imidazol-2-yl)benzamide] results in increased expression of NMI mRNA (PMID 27188386)
- [NOG protein co-treated with Panobinostat co-treated with the compound co-treated with 4-(5-benzo(1,3)dioxol-5-yl-4-pyridin-2-yl-1H-imidazol-2-yl)benzamide] results in increased expression of NMI mRNA (PMID 27188386)
- [NOG protein co-treated with Phenylmercuric Acetate co-treated with the compound co-treated with 4-(5-benzo(1,3)dioxol-5-yl-4-pyridin-2-yl-1H-imidazol-2-yl)benzamide] results in increased expression of NMI mRNA (PMID 27188386)
- [NOG protein co-treated with trichostatin A co-treated with the compound co-treated with 4-(5-benzo(1,3)dioxol-5-yl-4-pyridin-2-yl-1H-imidazol-2-yl)benzamide] results in increased expression of NMI mRNA (PMID 27188386)
- [NOG protein co-treated with Valproic Acid co-treated with the compound co-treated with 4-(5-benzo(1,3)dioxol-5-yl-4-pyridin-2-yl-1H-imidazol-2-yl)benzamide] results in increased expression of NMI mRNA (PMID 27188386)
- [NOG protein co-treated with Vorinostat co-treated with the compound co-treated with 4-(5-benzo(1,3)dioxol-5-yl-4-pyridin-2-yl-1H-imidazol-2-yl)benzamide] results in increased expression of NMI mRNA (PMID 27188386)
- [NOG protein co-treated with Panobinostat co-treated with the compound co-treated with 4-(5-benzo(1,3)dioxol-5-yl-4-pyridin-2-yl-1H-imidazol-2-yl)benzamide] results in increased expression of NMNAT2 mRNA (PMID 27188386)
- [NOG protein co-treated with trichostatin A co-treated with the compound co-treated with 4-(5-benzo(1,3)dioxol-5-yl-4-pyridin-2-yl-1H-imidazol-2-yl)benzamide] results in increased expression of NMNAT2 mRNA (PMID 27188386)
- [NOG protein co-treated with Valproic Acid co-treated with the compound co-treated with 4-(5-benzo(1,3)dioxol-5-yl-4-pyridin-2-yl-1H-imidazol-2-yl)benzamide] results in increased expression of NMNAT2 mRNA (PMID 27188386)
- [NOG protein co-treated with Vorinostat co-treated with the compound co-treated with 4-(5-benzo(1,3)dioxol-5-yl-4-pyridin-2-yl-1H-imidazol-2-yl)benzamide] results in increased expression of NMNAT2 mRNA (PMID 27188386)
- [NOG protein co-treated with entinostat co-treated with the compound co-treated with 4-(5-benzo(1,3)dioxol-5-yl-4-pyridin-2-yl-1H-imidazol-2-yl)benzamide] results in increased expression of NMRK1 mRNA (PMID 27188386)
- [NOG protein co-treated with mercuric bromide co-treated with the compound co-treated with 4-(5-benzo(1,3)dioxol-5-yl-4-pyridin-2-yl-1H-imidazol-2-yl)benzamide] results in increased expression of NMRK1 mRNA (PMID 27188386)
- [NOG protein co-treated with p-Chloromercuribenzoic Acid co-treated with the compound co-treated with 4-(5-benzo(1,3)dioxol-5-yl-4-pyridin-2-yl-1H-imidazol-2-yl)benzamide] results in increased expression of NMRK1 mRNA (PMID 27188386)
- [NOG protein co-treated with Phenylmercuric Acetate co-treated with the compound co-treated with 4-(5-benzo(1,3)dioxol-5-yl-4-pyridin-2-yl-1H-imidazol-2-yl)benzamide] results in increased expression of NMRK1 mRNA (PMID 27188386)
- [NOG protein co-treated with Valproic Acid co-treated with the compound co-treated with 4-(5-benzo(1,3)dioxol-5-yl-4-pyridin-2-yl-1H-imidazol-2-yl)benzamide] results in increased expression of NMRK1 mRNA (PMID 27188386)
- [NOG protein co-treated with entinostat co-treated with the compound co-treated with 4-(5-benzo(1,3)dioxol-5-yl-4-pyridin-2-yl-1H-imidazol-2-yl)benzamide] results in increased expression of NMRK2 mRNA (PMID 27188386)
- [NOG protein co-treated with Valproic Acid co-treated with the compound co-treated with 4-(5-benzo(1,3)dioxol-5-yl-4-pyridin-2-yl-1H-imidazol-2-yl)benzamide] results in increased expression of NMU mRNA (PMID 27188386)
- [NOG protein co-treated with Phenylmercuric Acetate co-treated with the compound co-treated with 4-(5-benzo(1,3)dioxol-5-yl-4-pyridin-2-yl-1H-imidazol-2-yl)benzamide] results in increased expression of NNMT mRNA (PMID 27188386)
- [NOG protein co-treated with trichostatin A co-treated with the compound co-treated with 4-(5-benzo(1,3)dioxol-5-yl-4-pyridin-2-yl-1H-imidazol-2-yl)benzamide] results in decreased expression of NNT-AS1 mRNA (PMID 27188386)
- [NOG protein co-treated with belinostat co-treated with the compound co-treated with 4-(5-benzo(1,3)dioxol-5-yl-4-pyridin-2-yl-1H-imidazol-2-yl)benzamide] results in increased expression of NOCT mRNA (PMID 27188386)
- [NOG protein co-treated with entinostat co-treated with the compound co-treated with 4-(5-benzo(1,3)dioxol-5-yl-4-pyridin-2-yl-1H-imidazol-2-yl)benzamide] results in increased expression of NOCT mRNA (PMID 27188386)
- [NOG protein co-treated with mercuric bromide co-treated with the compound co-treated with 4-(5-benzo(1,3)dioxol-5-yl-4-pyridin-2-yl-1H-imidazol-2-yl)benzamide] results in increased expression of NOCT mRNA (PMID 27188386)
- [NOG protein co-treated with Panobinostat co-treated with the compound co-treated with 4-(5-benzo(1,3)dioxol-5-yl-4-pyridin-2-yl-1H-imidazol-2-yl)benzamide] results in increased expression of NOCT mRNA (PMID 27188386)
- [NOG protein co-treated with Phenylmercuric Acetate co-treated with the compound co-treated with 4-(5-benzo(1,3)dioxol-5-yl-4-pyridin-2-yl-1H-imidazol-2-yl)benzamide] results in increased expression of NOCT mRNA (PMID 27188386)
- [NOG protein co-treated with Valproic Acid co-treated with the compound co-treated with 4-(5-benzo(1,3)dioxol-5-yl-4-pyridin-2-yl-1H-imidazol-2-yl)benzamide] results in increased expression of NOCT mRNA (PMID 27188386)
- [NOG protein co-treated with belinostat co-treated with the compound co-treated with 4-(5-benzo(1,3)dioxol-5-yl-4-pyridin-2-yl-1H-imidazol-2-yl)benzamide] results in decreased expression of NOL4 mRNA (PMID 27188386)
- [NOG protein co-treated with belinostat co-treated with the compound co-treated with 4-(5-benzo(1,3)dioxol-5-yl-4-pyridin-2-yl-1H-imidazol-2-yl)benzamide] results in decreased expression of NRXN2 mRNA (PMID 27188386)
- [NOG protein co-treated with belinostat co-treated with the compound co-treated with 4-(5-benzo(1,3)dioxol-5-yl-4-pyridin-2-yl-1H-imidazol-2-yl)benzamide] results in decreased expression of NUCB2 mRNA (PMID 27188386)
- [NOG protein co-treated with belinostat co-treated with the compound co-treated with 4-(5-benzo(1,3)dioxol-5-yl-4-pyridin-2-yl-1H-imidazol-2-yl)benzamide] results in decreased expression of OPLAH mRNA (PMID 27188386)
- [NOG protein co-treated with belinostat co-treated with the compound co-treated with 4-(5-benzo(1,3)dioxol-5-yl-4-pyridin-2-yl-1H-imidazol-2-yl)benzamide] results in decreased expression of PDE10A mRNA (PMID 27188386)
- [NOG protein co-treated with belinostat co-treated with the compound co-treated with 4-(5-benzo(1,3)dioxol-5-yl-4-pyridin-2-yl-1H-imidazol-2-yl)benzamide] results in decreased expression of PIEZO1 mRNA (PMID 27188386)
- [NOG protein co-treated with belinostat co-treated with the compound co-treated with 4-(5-benzo(1,3)dioxol-5-yl-4-pyridin-2-yl-1H-imidazol-2-yl)benzamide] results in decreased expression of PLD5 mRNA (PMID 27188386)
- [NOG protein co-treated with belinostat co-treated with the compound co-treated with 4-(5-benzo(1,3)dioxol-5-yl-4-pyridin-2-yl-1H-imidazol-2-yl)benzamide] results in decreased expression of PLXNC1 mRNA (PMID 27188386)
- [NOG protein co-treated with belinostat co-treated with the compound co-treated with 4-(5-benzo(1,3)dioxol-5-yl-4-pyridin-2-yl-1H-imidazol-2-yl)benzamide] results in decreased expression of PNMA2 mRNA (PMID 27188386)
- [NOG protein co-treated with belinostat co-treated with the compound co-treated with 4-(5-benzo(1,3)dioxol-5-yl-4-pyridin-2-yl-1H-imidazol-2-yl)benzamide] results in decreased expression of PRSS23 mRNA (PMID 27188386)
- [NOG protein co-treated with belinostat co-treated with the compound co-treated with 4-(5-benzo(1,3)dioxol-5-yl-4-pyridin-2-yl-1H-imidazol-2-yl)benzamide] results in decreased expression of RAB33A mRNA (PMID 27188386)
- [NOG protein co-treated with belinostat co-treated with the compound co-treated with 4-(5-benzo(1,3)dioxol-5-yl-4-pyridin-2-yl-1H-imidazol-2-yl)benzamide] results in decreased expression of RAB3IP mRNA (PMID 27188386)
- [NOG protein co-treated with belinostat co-treated with the compound co-treated with 4-(5-benzo(1,3)dioxol-5-yl-4-pyridin-2-yl-1H-imidazol-2-yl)benzamide] results in decreased expression of RAX mRNA (PMID 27188386)
- [NOG protein co-treated with belinostat co-treated with the compound co-treated with 4-(5-benzo(1,3)dioxol-5-yl-4-pyridin-2-yl-1H-imidazol-2-yl)benzamide] results in decreased expression of RBFOX3 mRNA (PMID 27188386)
- [NOG protein co-treated with belinostat co-treated with the compound co-treated with 4-(5-benzo(1,3)dioxol-5-yl-4-pyridin-2-yl-1H-imidazol-2-yl)benzamide] results in decreased expression of ROBO2 mRNA (PMID 27188386)
- [NOG protein co-treated with belinostat co-treated with the compound co-treated with 4-(5-benzo(1,3)dioxol-5-yl-4-pyridin-2-yl-1H-imidazol-2-yl)benzamide] results in decreased expression of RPH3AL mRNA (PMID 27188386)
- [NOG protein co-treated with belinostat co-treated with the compound co-treated with 4-(5-benzo(1,3)dioxol-5-yl-4-pyridin-2-yl-1H-imidazol-2-yl)benzamide] results in decreased expression of RSL1D1 mRNA (PMID 27188386)
- [NOG protein co-treated with belinostat co-treated with the compound co-treated with 4-(5-benzo(1,3)dioxol-5-yl-4-pyridin-2-yl-1H-imidazol-2-yl)benzamide] results in decreased expression of RTN1 mRNA (PMID 27188386)
- [NOG protein co-treated with belinostat co-treated with the compound co-treated with 4-(5-benzo(1,3)dioxol-5-yl-4-pyridin-2-yl-1H-imidazol-2-yl)benzamide] results in decreased expression of S1PR3 mRNA (PMID 27188386)
- [NOG protein co-treated with belinostat co-treated with the compound co-treated with 4-(5-benzo(1,3)dioxol-5-yl-4-pyridin-2-yl-1H-imidazol-2-yl)benzamide] results in decreased expression of SDSL mRNA (PMID 27188386)
- [NOG protein co-treated with belinostat co-treated with the compound co-treated with 4-(5-benzo(1,3)dioxol-5-yl-4-pyridin-2-yl-1H-imidazol-2-yl)benzamide] results in decreased expression of SHC3 mRNA (PMID 27188386)
- [NOG protein co-treated with belinostat co-treated with the compound co-treated with 4-(5-benzo(1,3)dioxol-5-yl-4-pyridin-2-yl-1H-imidazol-2-yl)benzamide] results in decreased expression of SHISAL1 mRNA (PMID 27188386)
- [NOG protein co-treated with belinostat co-treated with the compound co-treated with 4-(5-benzo(1,3)dioxol-5-yl-4-pyridin-2-yl-1H-imidazol-2-yl)benzamide] results in decreased expression of SIX3 mRNA (PMID 27188386)
- [NOG protein co-treated with belinostat co-treated with the compound co-treated with 4-(5-benzo(1,3)dioxol-5-yl-4-pyridin-2-yl-1H-imidazol-2-yl)benzamide] results in decreased expression of SLC16A14 mRNA (PMID 27188386)
- [NOG protein co-treated with belinostat co-treated with the compound co-treated with 4-(5-benzo(1,3)dioxol-5-yl-4-pyridin-2-yl-1H-imidazol-2-yl)benzamide] results in decreased expression of SLC27A2 mRNA (PMID 27188386)
- [NOG protein co-treated with belinostat co-treated with the compound co-treated with 4-(5-benzo(1,3)dioxol-5-yl-4-pyridin-2-yl-1H-imidazol-2-yl)benzamide] results in decreased expression of SLC9B2 mRNA (PMID 27188386)
- [NOG protein co-treated with belinostat co-treated with the compound co-treated with 4-(5-benzo(1,3)dioxol-5-yl-4-pyridin-2-yl-1H-imidazol-2-yl)benzamide] results in decreased expression of SMOC1 mRNA (PMID 27188386)
- [NOG protein co-treated with belinostat co-treated with the compound co-treated with 4-(5-benzo(1,3)dioxol-5-yl-4-pyridin-2-yl-1H-imidazol-2-yl)benzamide] results in decreased expression of SOX6 mRNA (PMID 27188386)
- [NOG protein co-treated with belinostat co-treated with the compound co-treated with 4-(5-benzo(1,3)dioxol-5-yl-4-pyridin-2-yl-1H-imidazol-2-yl)benzamide] results in decreased expression of TNC mRNA (PMID 27188386)
- [NOG protein co-treated with belinostat co-treated with the compound co-treated with 4-(5-benzo(1,3)dioxol-5-yl-4-pyridin-2-yl-1H-imidazol-2-yl)benzamide] results in decreased expression of TOX2 mRNA (PMID 27188386)
- [NOG protein co-treated with belinostat co-treated with the compound co-treated with 4-(5-benzo(1,3)dioxol-5-yl-4-pyridin-2-yl-1H-imidazol-2-yl)benzamide] results in decreased expression of ZEB1 mRNA (PMID 27188386)
- [NOG protein co-treated with belinostat co-treated with the compound co-treated with 4-(5-benzo(1,3)dioxol-5-yl-4-pyridin-2-yl-1H-imidazol-2-yl)benzamide] results in increased expression of NPFFR2 mRNA (PMID 27188386)
- [NOG protein co-treated with belinostat co-treated with the compound co-treated with 4-(5-benzo(1,3)dioxol-5-yl-4-pyridin-2-yl-1H-imidazol-2-yl)benzamide] results in increased expression of NPY mRNA (PMID 27188386)
- [NOG protein co-treated with belinostat co-treated with the compound co-treated with 4-(5-benzo(1,3)dioxol-5-yl-4-pyridin-2-yl-1H-imidazol-2-yl)benzamide] results in increased expression of NQO1 mRNA (PMID 27188386)
- [NOG protein co-treated with belinostat co-treated with the compound co-treated with 4-(5-benzo(1,3)dioxol-5-yl-4-pyridin-2-yl-1H-imidazol-2-yl)benzamide] results in increased expression of NRP1 mRNA (PMID 27188386)
- [NOG protein co-treated with belinostat co-treated with the compound co-treated with 4-(5-benzo(1,3)dioxol-5-yl-4-pyridin-2-yl-1H-imidazol-2-yl)benzamide] results in increased expression of NWD2 mRNA (PMID 27188386)
- [NOG protein co-treated with belinostat co-treated with the compound co-treated with 4-(5-benzo(1,3)dioxol-5-yl-4-pyridin-2-yl-1H-imidazol-2-yl)benzamide] results in increased expression of OLFML3 mRNA (PMID 27188386)
- [NOG protein co-treated with belinostat co-treated with the compound co-treated with 4-(5-benzo(1,3)dioxol-5-yl-4-pyridin-2-yl-1H-imidazol-2-yl)benzamide] results in increased expression of PAX3 mRNA (PMID 27188386)
- [NOG protein co-treated with belinostat co-treated with the compound co-treated with 4-(5-benzo(1,3)dioxol-5-yl-4-pyridin-2-yl-1H-imidazol-2-yl)benzamide] results in increased expression of PAX7 mRNA (PMID 27188386)
- [NOG protein co-treated with belinostat co-treated with the compound co-treated with 4-(5-benzo(1,3)dioxol-5-yl-4-pyridin-2-yl-1H-imidazol-2-yl)benzamide] results in increased expression of PCDH10 mRNA (PMID 27188386)
- [NOG protein co-treated with belinostat co-treated with the compound co-treated with 4-(5-benzo(1,3)dioxol-5-yl-4-pyridin-2-yl-1H-imidazol-2-yl)benzamide] results in increased expression of PCDH11Y mRNA (PMID 27188386)
- [NOG protein co-treated with belinostat co-treated with the compound co-treated with 4-(5-benzo(1,3)dioxol-5-yl-4-pyridin-2-yl-1H-imidazol-2-yl)benzamide] results in increased expression of PDGFA mRNA (PMID 27188386)
- [NOG protein co-treated with belinostat co-treated with the compound co-treated with 4-(5-benzo(1,3)dioxol-5-yl-4-pyridin-2-yl-1H-imidazol-2-yl)benzamide] results in increased expression of PDLIM1 mRNA (PMID 27188386)
- [NOG protein co-treated with belinostat co-treated with the compound co-treated with 4-(5-benzo(1,3)dioxol-5-yl-4-pyridin-2-yl-1H-imidazol-2-yl)benzamide] results in increased expression of PDPN mRNA (PMID 27188386)
- [NOG protein co-treated with belinostat co-treated with the compound co-treated with 4-(5-benzo(1,3)dioxol-5-yl-4-pyridin-2-yl-1H-imidazol-2-yl)benzamide] results in increased expression of PHLDA2 mRNA (PMID 27188386)
- [NOG protein co-treated with belinostat co-treated with the compound co-treated with 4-(5-benzo(1,3)dioxol-5-yl-4-pyridin-2-yl-1H-imidazol-2-yl)benzamide] results in increased expression of PIPOX mRNA (PMID 27188386)
- [NOG protein co-treated with belinostat co-treated with the compound co-treated with 4-(5-benzo(1,3)dioxol-5-yl-4-pyridin-2-yl-1H-imidazol-2-yl)benzamide] results in increased expression of PKDCC mRNA (PMID 27188386)
- [NOG protein co-treated with belinostat co-treated with the compound co-treated with 4-(5-benzo(1,3)dioxol-5-yl-4-pyridin-2-yl-1H-imidazol-2-yl)benzamide] results in increased expression of PLA2G2A mRNA (PMID 27188386)
- [NOG protein co-treated with belinostat co-treated with the compound co-treated with 4-(5-benzo(1,3)dioxol-5-yl-4-pyridin-2-yl-1H-imidazol-2-yl)benzamide] results in increased expression of PLA2G4A mRNA (PMID 27188386)
- [NOG protein co-treated with belinostat co-treated with the compound co-treated with 4-(5-benzo(1,3)dioxol-5-yl-4-pyridin-2-yl-1H-imidazol-2-yl)benzamide] results in increased expression of PLAAT3 mRNA (PMID 27188386)
- [NOG protein co-treated with belinostat co-treated with the compound co-treated with 4-(5-benzo(1,3)dioxol-5-yl-4-pyridin-2-yl-1H-imidazol-2-yl)benzamide] results in increased expression of PLAU mRNA (PMID 27188386)
- [NOG protein co-treated with belinostat co-treated with the compound co-treated with 4-(5-benzo(1,3)dioxol-5-yl-4-pyridin-2-yl-1H-imidazol-2-yl)benzamide] results in increased expression of PODXL mRNA (PMID 27188386)
- [NOG protein co-treated with belinostat co-treated with the compound co-treated with 4-(5-benzo(1,3)dioxol-5-yl-4-pyridin-2-yl-1H-imidazol-2-yl)benzamide] results in increased expression of POLR3G mRNA (PMID 27188386)
- [NOG protein co-treated with belinostat co-treated with the compound co-treated with 4-(5-benzo(1,3)dioxol-5-yl-4-pyridin-2-yl-1H-imidazol-2-yl)benzamide] results in increased expression of POU2F3 mRNA (PMID 27188386)
- [NOG protein co-treated with belinostat co-treated with the compound co-treated with 4-(5-benzo(1,3)dioxol-5-yl-4-pyridin-2-yl-1H-imidazol-2-yl)benzamide] results in increased expression of POU5F1B mRNA (PMID 27188386)
- [NOG protein co-treated with belinostat co-treated with the compound co-treated with 4-(5-benzo(1,3)dioxol-5-yl-4-pyridin-2-yl-1H-imidazol-2-yl)benzamide] results in increased expression of POU5F1P3 mRNA (PMID 27188386)
- [NOG protein co-treated with belinostat co-treated with the compound co-treated with 4-(5-benzo(1,3)dioxol-5-yl-4-pyridin-2-yl-1H-imidazol-2-yl)benzamide] results in increased expression of POU5F1P4 mRNA (PMID 27188386)
- [NOG protein co-treated with belinostat co-treated with the compound co-treated with 4-(5-benzo(1,3)dioxol-5-yl-4-pyridin-2-yl-1H-imidazol-2-yl)benzamide] results in increased expression of PPARGC1B mRNA (PMID 27188386)
- [NOG protein co-treated with belinostat co-treated with the compound co-treated with 4-(5-benzo(1,3)dioxol-5-yl-4-pyridin-2-yl-1H-imidazol-2-yl)benzamide] results in increased expression of PPIC mRNA (PMID 27188386)
- [NOG protein co-treated with belinostat co-treated with the compound co-treated with 4-(5-benzo(1,3)dioxol-5-yl-4-pyridin-2-yl-1H-imidazol-2-yl)benzamide] results in increased expression of PPM1K mRNA (PMID 27188386)
- [NOG protein co-treated with belinostat co-treated with the compound co-treated with 4-(5-benzo(1,3)dioxol-5-yl-4-pyridin-2-yl-1H-imidazol-2-yl)benzamide] results in increased expression of PPP1R3B mRNA (PMID 27188386)
- [NOG protein co-treated with belinostat co-treated with the compound co-treated with 4-(5-benzo(1,3)dioxol-5-yl-4-pyridin-2-yl-1H-imidazol-2-yl)benzamide] results in increased expression of PRDM14 mRNA (PMID 27188386)
- [NOG protein co-treated with belinostat co-treated with the compound co-treated with 4-(5-benzo(1,3)dioxol-5-yl-4-pyridin-2-yl-1H-imidazol-2-yl)benzamide] results in increased expression of PRKACA mRNA (PMID 27188386)
- [NOG protein co-treated with belinostat co-treated with the compound co-treated with 4-(5-benzo(1,3)dioxol-5-yl-4-pyridin-2-yl-1H-imidazol-2-yl)benzamide] results in increased expression of PRR15 mRNA (PMID 27188386)
- [NOG protein co-treated with belinostat co-treated with the compound co-treated with 4-(5-benzo(1,3)dioxol-5-yl-4-pyridin-2-yl-1H-imidazol-2-yl)benzamide] results in increased expression of RAB3C mRNA (PMID 27188386)
- [NOG protein co-treated with belinostat co-treated with the compound co-treated with 4-(5-benzo(1,3)dioxol-5-yl-4-pyridin-2-yl-1H-imidazol-2-yl)benzamide] results in increased expression of RABGAP1L mRNA (PMID 27188386)
- [NOG protein co-treated with belinostat co-treated with the compound co-treated with 4-(5-benzo(1,3)dioxol-5-yl-4-pyridin-2-yl-1H-imidazol-2-yl)benzamide] results in increased expression of RARRES2 mRNA (PMID 27188386)
- [NOG protein co-treated with belinostat co-treated with the compound co-treated with 4-(5-benzo(1,3)dioxol-5-yl-4-pyridin-2-yl-1H-imidazol-2-yl)benzamide] results in increased expression of RHOB mRNA (PMID 27188386)
- [NOG protein co-treated with belinostat co-treated with the compound co-treated with 4-(5-benzo(1,3)dioxol-5-yl-4-pyridin-2-yl-1H-imidazol-2-yl)benzamide] results in increased expression of RNF144B mRNA (PMID 27188386)
- [NOG protein co-treated with belinostat co-treated with the compound co-treated with 4-(5-benzo(1,3)dioxol-5-yl-4-pyridin-2-yl-1H-imidazol-2-yl)benzamide] results in increased expression of RNF150 mRNA (PMID 27188386)
- [NOG protein co-treated with belinostat co-treated with the compound co-treated with 4-(5-benzo(1,3)dioxol-5-yl-4-pyridin-2-yl-1H-imidazol-2-yl)benzamide] results in increased expression of RNF217 mRNA (PMID 27188386)
- [NOG protein co-treated with belinostat co-treated with the compound co-treated with 4-(5-benzo(1,3)dioxol-5-yl-4-pyridin-2-yl-1H-imidazol-2-yl)benzamide] results in increased expression of RTP1 mRNA (PMID 27188386)
- [NOG protein co-treated with belinostat co-treated with the compound co-treated with 4-(5-benzo(1,3)dioxol-5-yl-4-pyridin-2-yl-1H-imidazol-2-yl)benzamide] results in increased expression of RUNX1T1 mRNA (PMID 27188386)
- [NOG protein co-treated with belinostat co-treated with the compound co-treated with 4-(5-benzo(1,3)dioxol-5-yl-4-pyridin-2-yl-1H-imidazol-2-yl)benzamide] results in increased expression of S100A10 mRNA (PMID 27188386)
- [NOG protein co-treated with belinostat co-treated with the compound co-treated with 4-(5-benzo(1,3)dioxol-5-yl-4-pyridin-2-yl-1H-imidazol-2-yl)benzamide] results in increased expression of SAT1 mRNA (PMID 27188386)
- [NOG protein co-treated with belinostat co-treated with the compound co-treated with 4-(5-benzo(1,3)dioxol-5-yl-4-pyridin-2-yl-1H-imidazol-2-yl)benzamide] results in increased expression of SCG3 mRNA (PMID 27188386)
- [NOG protein co-treated with belinostat co-treated with the compound co-treated with 4-(5-benzo(1,3)dioxol-5-yl-4-pyridin-2-yl-1H-imidazol-2-yl)benzamide] results in increased expression of SCGB3A2 mRNA (PMID 27188386)
- [NOG protein co-treated with belinostat co-treated with the compound co-treated with 4-(5-benzo(1,3)dioxol-5-yl-4-pyridin-2-yl-1H-imidazol-2-yl)benzamide] results in increased expression of SCML1 mRNA (PMID 27188386)
- [NOG protein co-treated with belinostat co-treated with the compound co-treated with 4-(5-benzo(1,3)dioxol-5-yl-4-pyridin-2-yl-1H-imidazol-2-yl)benzamide] results in increased expression of SCNN1A mRNA (PMID 27188386)
- [NOG protein co-treated with belinostat co-treated with the compound co-treated with 4-(5-benzo(1,3)dioxol-5-yl-4-pyridin-2-yl-1H-imidazol-2-yl)benzamide] results in increased expression of SEMA3E mRNA (PMID 27188386)
- [NOG protein co-treated with belinostat co-treated with the compound co-treated with 4-(5-benzo(1,3)dioxol-5-yl-4-pyridin-2-yl-1H-imidazol-2-yl)benzamide] results in increased expression of SEPTIN6 mRNA (PMID 27188386)
- [NOG protein co-treated with belinostat co-treated with the compound co-treated with 4-(5-benzo(1,3)dioxol-5-yl-4-pyridin-2-yl-1H-imidazol-2-yl)benzamide] results in increased expression of SERPINB9 mRNA (PMID 27188386)
- [NOG protein co-treated with belinostat co-treated with the compound co-treated with 4-(5-benzo(1,3)dioxol-5-yl-4-pyridin-2-yl-1H-imidazol-2-yl)benzamide] results in increased expression of SERPINI1 mRNA (PMID 27188386)
- [NOG protein co-treated with belinostat co-treated with the compound co-treated with 4-(5-benzo(1,3)dioxol-5-yl-4-pyridin-2-yl-1H-imidazol-2-yl)benzamide] results in increased expression of SEZ6 mRNA (PMID 27188386)
- [NOG protein co-treated with belinostat co-treated with the compound co-treated with 4-(5-benzo(1,3)dioxol-5-yl-4-pyridin-2-yl-1H-imidazol-2-yl)benzamide] results in increased expression of SFMBT2 mRNA (PMID 27188386)
- [NOG protein co-treated with belinostat co-treated with the compound co-treated with 4-(5-benzo(1,3)dioxol-5-yl-4-pyridin-2-yl-1H-imidazol-2-yl)benzamide] results in increased expression of SGK3 mRNA (PMID 27188386)
- [NOG protein co-treated with belinostat co-treated with the compound co-treated with 4-(5-benzo(1,3)dioxol-5-yl-4-pyridin-2-yl-1H-imidazol-2-yl)benzamide] results in increased expression of SLC1A3 mRNA (PMID 27188386)

Compound: dorsomorphin (MeSH C516138)
